Protein: spd1
Species: Schizosaccharomyces pombe
Database: Gene Ontology annotations (PomBase)
Regulator gene: SPAC29B12.03, ribonucleotide reductase (RNR) inhibitor

Repressed targets (1):
- cdc22 (SPAC1F7.05), ribonucleoside reductase large subunit Cdc22: target of ribonucleoside-diphosphate reductase inhibitor activity, direct assay, during or as part of dCDP biosynthetic process, PMID 16317005
